Organism: Homo sapiens
Source: CORUM
Cell line: Jurkat cells, L1210 cells
Purification: coimmunoprecipitation; western blot; Identification by mass spectrometry
Reference: PMID 34508625

Subunits (2):
- ABL1 (ABL proto-oncogene 1, non-receptor tyrosine kinase): Tyrosine-protein kinase ABL1
- ARHGDIB (Rho GDP dissociation inhibitor beta): Rho GDP-dissociation inhibitor 2

Complex: ABL1-ARHGDIB complex
The tyrosine kinase ABL1 is responsible for the phosphorylation of RhoGDI2/ARHGDIB. RhoGDI2 is involved in the cytoskeleton regulation.
Synonyms: ABL1-RhoGDI2 complex
Functions: actin binding; regulation of cytoskeleton organization; protein tyrosine kinase binding
Disease: ABL1 is involved in T-cell acute lymphoblastic leukemia (T-ALL) (PMID: 34508625).
Drugs: The ABL1-specific inhibitor Nilotinib significantly reduced the leukemia cell migration of Jurkat and L1210 cells induced by CXCL12 in vitro and infiltration into spleen in vivo, indicating the possible application of Nilotinib in T-ALL treatment (PMID: 34508625).
